Hexose metabolism in Arabidopsis thaliana (Mouse-ear cress)

Class: Carbohydrate metabolism

Member: Hexokinase-like 1 protein, gene At1g47840, UniProt Q9FZG4, EC 2.7.1.1
  a D-hexose + ATP = a D-hexose 6-phosphate + ADP + H(+) [RHEA:22740]
  D-fructose + ATP = D-fructose 6-phosphate + ADP + H(+) [RHEA:16125]
  D-glucose + ATP = D-glucose 6-phosphate + ADP + H(+) [RHEA:17825]
  Function: Fructose and glucose phosphorylating enzyme.
  Evidence for the pathway: by similarity
Member: Hexokinase-4, gene At3g20040, UniProt Q56XE8, EC 2.7.1.1
  a D-hexose + ATP = a D-hexose 6-phosphate + ADP + H(+) [RHEA:22740]
  D-fructose + ATP = D-fructose 6-phosphate + ADP + H(+) [RHEA:16125]
  D-glucose + ATP = D-glucose 6-phosphate + ADP + H(+) [RHEA:17825]
  Location: Mitochondrion outer membrane; Single-pass membrane protein
  Function: Fructose and glucose phosphorylating enzyme (By similarity). May be involved in the phosphorylation of glucose during the export from mitochondrion to cytosol (By similarity).
  Evidence for the pathway: by similarity
Member: Probable hexokinase-like 2 protein, gene At4g37840, UniProt Q9T071, EC 2.7.1.1
  a D-hexose + ATP = a D-hexose 6-phosphate + ADP + H(+) [RHEA:22740]
  D-fructose + ATP = D-fructose 6-phosphate + ADP + H(+) [RHEA:16125]
  D-glucose + ATP = D-glucose 6-phosphate + ADP + H(+) [RHEA:17825]
  Location: Membrane; Single-pass membrane protein
  Evidence for the pathway: by similarity
Member: Hexokinase-1, gene HXK1 (At4g29130), UniProt Q42525, EC 2.7.1.1
  a D-hexose + ATP => a D-hexose 6-phosphate + ADP + H(+) [RHEA:22740] PMID:7610198
  D-fructose + ATP => D-fructose 6-phosphate + ADP + H(+) [RHEA:16125] PMID:7610198
  D-glucose + ATP => D-glucose 6-phosphate + ADP + H(+) [RHEA:17825] PMID:7610198
  Location: Mitochondrion outer membrane; Single-pass membrane protein. Nucleus
  Evidence for the pathway: curator inference (PMID:7610198)
Member: Hexokinase-2, gene HXK2 (At2g19860), UniProt P93834, EC 2.7.1.1
  a D-hexose + ATP = a D-hexose 6-phosphate + ADP + H(+) [RHEA:22740] PMID:9014361
  D-fructose + ATP = D-fructose 6-phosphate + ADP + H(+) [RHEA:16125] PMID:9014361
  D-glucose + ATP = D-glucose 6-phosphate + ADP + H(+) [RHEA:17825] PMID:9014361
  Location: Mitochondrion outer membrane; Single-pass membrane protein
  Evidence for the pathway: curator inference (PMID:9014361)
Member: Hexokinase-3, gene HXK3 (At1g50460), UniProt Q9LPS1, EC 2.7.1.1
  a D-hexose + ATP = a D-hexose 6-phosphate + ADP + H(+) [RHEA:22740]
  D-fructose + ATP = D-fructose 6-phosphate + ADP + H(+) [RHEA:16125]
  D-glucose + ATP = D-glucose 6-phosphate + ADP + H(+) [RHEA:17825]
  Location: Mitochondrion outer membrane; Single-pass membrane protein
  Evidence for the pathway: by similarity
